Astrocytes: a double-edged sword in neurodegenerative diseases
Astrocytes: a double-edged sword in neurodegenerative diseases. Zhi-Bin Ding, et al. Neural Regen Res. 2021 Sep;16(9):1702-1710. PMC8328766, F3

Intracellular signaling pathways for astrocytic transformation (A1/A2) and roles in neurodegenerative disease.Dysfunctional cells (reactive microglia and neurons) secrete molecules recognized by specific receptors in the astrocytic cytomembrane. These extracellular signals activate intracellular signaling pathways including NF-κB, MAPK, S1PR, JAK/STAT3, and PI3K/AKT. (1) The NF-κB pathway is triggered by inflammatory mediators. Receptor-bound protein kinases activate the IKK complex, resulting in phosphorylation of IκBα, the stable inhibitor of NF-κB. p50 and p65, two subunits of NF-κB, translocate to the nucleus and activate transcription of A1-related genes. DN-IκBα inhibits p50 and p65. (2) The MAPK pathway is partly initiated by cytokines and growth factors, which initiate a cascade amplification of phosphorylation. After triggering, JNK, p38, and ERK1/2 upregulate gene transcription of A1 astrocytes by initiating a large number of transcription factors (TF). (3) The S1PR pathway is activated by extracellular sphingosine-1-phosphate (S1P). S1PR binds to heterotrimeric G-proteins (GPs), such as Gi, Gq and G12/13, which in turn affect downstream proteins such as phospholipase adenylate cyclase (AC), Ras homolog (Rho), Ras-related C3 botulinum toxin substrate (Rac), which translocate to the nucleus to activate expression of A1-related genes. (4) The JAK/STAT3 pathway is triggered by cytokines. Upon cytokine coupling, JAK kinase is initiated and STAT3 is gathered to gp130 (intracellular receptor). Consequently, STAT3 is phosphorylated and translocates to the nucleus, whereby it upregulates gene transcription of A2-related genes. STAT3 also promotes SOCS3 expression, which inhibits the JAK/STAT3 pathway. (5) The PI3K/AKT pathway is activated by binding of insulin to insulin receptor (IR), which activates phosphatidylinositol-4,5-bisphosphate 3-kinase (PI3K). AKT is activated upon its interaction with phosphoinositide dependent protein kinase 1 (PDK1), which is indirectly phosphorylated by PI3K. Subsequently, AKT modulates transcription factors, such as glycogen synthase kinase 3 (GSK3β), forkhead box (FOX), and mechanistic target for rapamycin (mTOR), which are associated with several functions of A2 astrocytes.

Automatic matches of the figure's words to Homo sapiens gene names (unchecked): DDC, TF, RHO, STAT3, SOCS3, PDK1, MTOR
Automatic matches of the figure's words to Mus musculus gene names (unchecked): Ddc, gp, ac, Rho, Stat3, Socs3, Pdk1, Mtor
